Relations of Homo sapiens TMSB15B in Comparative Toxicogenomics Database, through Pathway Commons
This database curates links between chemicals and genes. Its gene-to-gene pairs are inferred by rule, often only because both genes are linked to the same chemical, so the cited papers may not show a direct effect.

TMSB15B has its expression controlled by TGFB1 [PMID 30165855].
TMSB15B is affected by 17beta-estradiol [PMID 20660070, 30165855]; Resveratrol [PMID 23557933]; Selenium [PMID 19244175]; Vitamin E [PMID 19244175]; aflatoxin B1 [PMID 27153756]; benzo[a]pyrene [PMID 22316170, 27901495, 32234424]; beta-naphthoflavone [PMID 32858204]; butanal [PMID 26079696]; cyclosporin A [PMID 20106945]; cytarabine [PMID 21198554]; entinostat [PMID 27188386]; nickel sulfate [PMID 22714537]; pentanal [PMID 26079696]; potassium chromate [PMID 22714537]; progesterone [PMID 20660070]; silicon dioxide [PMID 25895662]; sodium arsenite [PMID 22714537]; thapsigargin [PMID 22378314]; tunicamycin [PMID 22378314]; valproic acid [PMID 23179753, 27188386, 29154799]; zoledronic acid [PMID 24714768].